MNXR197721: lipid IVA 3-deoxy-D-manno-octulosonic acid transferase

Reaction: alpha-Kdo-(2->6)-lipid IVA (E. coli) + CMP + 3 H(+) = CMP-3-deoxy-alpha-D-manno-octulosonic acid + lipid IVA (E. coli)
Mass and charge balanced.
Compounds:
- alpha-Kdo-(2->6)-lipid IVA (E. coli) (MNXM1101307; chebi:60364), C76H137N2O30P2, charge -5, SMILES CCCCCCCCCCC[C@@H](O)CC(=O)N[C@H]1[C@H](OC[C@H]2O[C@H](OP(=O)([O-])[O-])[C@H](NC(=O)C[C@H](O)CCCCCCCCCCC)[C@@H](OC(=O)C[C@H](O)CCCCCCCCCCC)[C@@H]2O)O[C@H](CO[C@]2(C(=O)[O-])C[C@@H](O)[C@@H](O)[C@@H]([C@H](O)CO)O2)[C@@H](OP(=O)([O-])[O-])[C@@H]1OC(=O)C[C@H](O)CCCCCCCCCCC
- CMP (MNXM1103302; chebi:60377), C9H12N3O8P, charge -2, SMILES NC1=NC(=O)N([C@@H]2O[C@H](COP(=O)([O-])[O-])[C@@H](O)[C@H]2O)C=C1
- H(+) (MNXM1; mnx:PROTON), H, charge 1, SMILES [H+]
- CMP-3-deoxy-alpha-D-manno-octulosonic acid (MNXM1364524; chebi:18014), C17H26N3O15P, charge 0, SMILES NC1=NC(=O)N([C@@H]2O[C@H](COP(=O)(O)O[C@]3(C(=O)O)C[C@@H](O)[C@@H](O)[C@@H]([C@H](O)CO)O3)[C@@H](O)[C@H]2O)C=C1
- lipid IVA (E. coli) (MNXM731760; chebi:58603), C68H126N2O23P2, charge -4, SMILES CCCCCCCCCCC[C@@H](O)CC(=O)N[C@H]1[C@H](OC[C@H]2O[C@H](OP(=O)([O-])[O-])[C@H](NC(=O)C[C@H](O)CCCCCCCCCCC)[C@@H](OC(=O)C[C@H](O)CCCCCCCCCCC)[C@@H]2O)O[C@H](CO)[C@@H](OP(=O)([O-])[O-])[C@@H]1OC(=O)C[C@H](O)CCCCCCCCCCC
EC numbers: 2.4.99.12 (lipid IVA 3-deoxy-D-manno-octulosonic acid transferase)

The same reaction in each source database:
- MetaCyc KDOTRANS-RXN: CMP-3-deoxy-beta-D-manno-octulosonate + lipid IVA (E. coli) => alpha-Kdo-(2->6)-lipid IVA (E. coli) + CMP + H+
